Pathway figure: Akkermansia muciniphila: a potential candidate for ameliorating metabolic diseases
Paper: Akkermansia muciniphila: a potential candidate for ameliorating metabolic diseases. Huifang Niu, et al. Front Immunol. 2024;15(NA). PMC10987721, F2
Automatic matches of the figure's words to Homo sapiens gene names (unchecked): TLR2, ICAM2, FFAR3, FFAR2, TLR4, FMO3, TG

Caption: A. muciniphila regulating mechanisms associated with metabolic diseases. (1) Pasteurized A. muciniphila reduces glycerol and fatty acid levels and triglyceride (TG) production through inhibiting carbohydrate absorption. A. muciniphila cellular lysate upregulates serine protease inhibitor peptidase inhibitor clade 3G (SERPINA3G) expression in adipocytes and inhibits adipogenesis. (2) Activation of toll-like receptors 2 (TLR2) by Amuc _1100, an outer membrane protein of A. muciniphila, increases the thickness of the mucus layer and promotes the expression of tight junction proteins ZO-1, Occludin, and Claudin3. The enhancement of intestinal barrier function will hinder the insulin resistance induced by the activation of NF-KB/MAPKs signaling pathway caused by the combination of lipopolysaccharide (LPS) penetration and toll-like receptors 4 (TLR4). The glucagon-like protein P9 produced by A. muciniphila binds to the intercellular adhesion molecule 2 (ICAM-2) on the surface of L cells and activates phospholipase C (PLC), intracellular Ca2+ signaling, and CREB. P9 is involved in the secretion of GLP-1. Short- chain fatty acids (SCFAs) increased by A. muciniphila supplementation interact with free fatty acid receptor (FFAR) 2 and 3 on the surface of L cells to stimulate the secretion of GLP-1. (3) Pasteurized A. muciniphila inhibits the conversion of trimethylamine (TMA) to trimethylamine oxide (TMAO) by reducing the expression of hepatic flavin monooxygenase 3 (FMO3), and lowers the ratio of TAM/TAMO in plasma. A. muciniphila reduces the organism cholesterol (CHOL) and inflammation levels, indirectly reducing the risk of atherosclerosis and cardiovascular disease (CVD). (4) A. muciniphila indirectly decreases liver fat by regulating the level of free fatty acids (FFAs) in plasma. Supplementation with A. muciniphila increased the levels of L-aspartate in the gut-hepatic axis. L-Aspartate stimulate lipid oxidation and released energy by activating the hepatic LKB1-AMPK axis, thereby reducing liver fat accumulation. The figure was created using Figdraw
